A KEGG ortholog group

Functional classification
* KEGG Orthology (KO) > Not Included in Pathway or Brite > Unclassified: metabolism > Enzymes with EC numbers

This ortholog is pyridoxal phosphate-dependent aminotransferase EpsN.
KEGG ortholog K19430
Symbol: epsN
EC: 2.6.1.-

Genes in model organisms
* Bacillus subtilis subsp. subtilis 168: epsN

Cross-references
* COG: COG0399
